OptFlux repository model iYali4: Synthesis and degradation of ketone bodies
Organism: Yarrowia lipolytica CLIB122
4 reactions and 3 genes.

- H2O_H2O + acetyl-CoA_C23H38N7O17P3S + acetoacetyl-CoA_C25H40N7O18P3S -> H+_p+1 + coenzyme A_C21H36N7O16P3S + 3-hydroxy-3-methylglutaryl-CoA_C27H44N7O20P3S in the cytoplasm. hydroxymethylglutaryl CoA synthase (EC 2.3.3.10), encoded by YALI0F30481g.
- H2O_H2O + acetyl-CoA_C23H38N7O17P3S + acetoacetyl-CoA_C25H40N7O18P3S -> H+_p+1 + coenzyme A_C21H36N7O16P3S + 3-hydroxy-3-methylglutaryl-CoA_C27H44N7O20P3S in the mitochondrion. hydroxymethylglutaryl CoA synthase (EC 2.3.3.10), encoded by YALI0F30481g.
- 3-hydroxy-3-methylglutaryl-CoA_C27H44N7O20P3S -> acetyl-CoA_C23H38N7O17P3S + acetoacetate in the mitochondrion. hydroxymethylglutaryl-CoA lyase (EC 4.1.3.4), encoded by YALI0B22550g.
- succinyl-CoA_C25H40N7O19P3S + acetoacetate <-> acetoacetyl-CoA_C25H40N7O18P3S + succinate_C4H6O4 in the mitochondrion. succinyl-CoA:acetoacetate CoA-transferase (EC 2.8.3.5), encoded by YALI0F26587g.

Genes: YALI0F30481g, YALI0F26587g, YALI0B22550g